# UME6 regulon (part 5 of 7)

Organism: Saccharomyces cerevisiae S288c
Source: YEASTRACT+
Targets: 6067 genes: 421 with DNA binding evidence, 6057 with expression evidence, 411 with both
Sign: positive means that the factor raises the gene's expression

RAD59, YDL057W, MCH1, PBP4, SLM3, DIA3, GPM2, APC11, NTH1, TRP1, GAL3, SNQ2, RAD28, MIX14, MRH1, LYS14, ARO3, KRS1, PST1, UBC5, SED1, AFR1, ILT1, TMN2, TRS85,
ECM18, ARO1, MTQ2, HOM2, SSY1, CWC15, SAS4, EBS1, MSS4, ADR1, GTB1, YDR222W, LYS4, AMD2, PEX5, YDR248C, YAP6, DIN7, GLO2, DON1, ZIP1, INM2, SSD1, DPL1, ATP5,
RAD34, HIM1, YFT2, YDR341C, CNL1, EAF1, ESC2, XRS2, ARO10, MUS81, CIN10, IAT4, DIT2, DIT1, PDR15, RAD30, CAD1, BNA7, ECM11, TOM1, STP1, SDC1, SNM1, PHO8, RIB3,
MZM1, LCD1, GMC1, FPR2, HSP31, FIT1, PAD1, IRC4, YDR541C, YRF1-1, YEL077C, YEL075C, YEL073C, DLD3, HPA3, SIT1, CAN1, PRB1, SDD1, PAU2, YEF1, ECM10, BUD16, YEL028W, YEL025C,
YEL023C, NPP2, HEM14, FAA2, AFG3, YAT2, ZRG8, GLN3, MEI4, JHD1, HOM3, PIC2, HIS1, HMF1, CEM1, GPP2, ICL1, RRT13, ARG56, TDA2, ALD5, ILV1, TRP2, MET6, RAD51,
SHC1, SSA4, RTT105, MAM1, SWI4, DSE1, COM2, YER137C, MAG1, LSM5, YER152C, BUR6, GCG1, BMH1, PDA1, DMC1, FAU1, TOG1, YER186C, YER187W, YER189W, YRF1-2, YFL066C, YFL065C, YFL064C,
COS4, DDI3, AQY3, YFL051C, FMP32, OTU1, FET5, AGX1, CAF16, EPL1, FRS2, HSP12, YFL012W, WWM1, MSH4, MIC19, DCV1, YFR012W-A, IGD1, YFR018C, FAB1, PES4, HIS2, ULI1, PTR3,
MET10, BNA6, KGD4, YFR057W, COS12, YGL262W, YPS5, YGL258W-A, VEL1, FZF1, HFM1, RMR1, ZIP2, TAD1, DOC1, MTO1, SAP4, MDM34, VAM7, SIP2, POX1, ARO8, MCM6, IME4, YGL185C,
STR3, MND1, ATG1, BUD13, SPO74, YGL159W, RCK1, ARI1, AMS1, LYS5, PEX14, MRF1, MRM2, SNT2, SCS3, MET13, MON1, GPG1, YGL114W, VPS73, SRM1, LIF1, YGL081W, SGF73, PUS2,
PYC1, PKP2, RIM8, DST1, YGL039W, HOP2, SCW11, TRP5, BIL2, PDR1, ERG4, LEU1, PMA1, PMC1, EFM5, MCY1, EAT1, UGA1, MTL1, MTE1, NQM1, FMP48, MCO32, LST7, VHT1,
YGR067C, PDC6, CTT1, ASK10, GTF1, CLB1, YGR126W, YGR127W, PEX4, TPO2, VPS62, THI4, PTI1, PEX35, YIP1, RBG2, PBP1, TYS1, CRH1, PDX1, XKS1, FYV8, YCH1, CIR1, RTA1,
AMA1, BNS1, YHB1, PEX21, LSC2, ENO1, GND2, RAD2, FOL2, HUA1, YTA7, BGL2, IMA1, COS6, YRF1-3, YHL050C, YHL049C, COS8, ARN2, ECM34, YHL042W, ARN1, CBP2, YHL037C, RIM101,
RIM4, AIM17, DUR3, YHL012W, SHU1, STP2, SPO13, ARG4, YHR022C, THR1, YHI9, SLT2, DOG2, DOG1, PCL5, SAE3, TRA1, YHR112C, BZZ1, COX23, CIA2, FUR1, ARP1, WSS1, ARO9,
YHR138C, SPS100, YHR140W, DSE2, SPO16, LIN1, REC104, PEX18, YAP1801, MPC2, FMO1, SSP1, SMN1, BAT1, CRG1, YHR213W, PHO12, YHR218W, YHR219W, YIL177C, CSS1, SOA1, YIL165C, NIT1, YIL163C,
POT1, BNR1, AIM20, COA1, UBP7, GUT2, RRD1, ESL1, MCM10, MLP2, RPL40A, SLN1, ATG32, PAN6, NDC80, SSL2, CCT2, REV7, TPM2, TMA108, OM45, VHS2, FLX1, RPL16A, CSM2,
FKH1, ASG1, TAO3, MET18, RRT14, STH1, KGD1, AYR1, SIM1, POG1, QDR2, QDR1, RPI1, RHO3, HIS5, NUP159, POR2, SDP1, HOS4, COX5B, HPM1, SEC24, YIL108W, PFK26, MOB1,
SLM1, SHQ1, DPH1, FMC1, FYV10, BMT5, PRK1, LYS12, RSM25, YIL092W, UTP25, ICE2, YIL089W, AVT7, AIM19, KTR7, SDS3, CAB2, AIR1, THS1, RCI37, SEC28, RPN2, SER33, SPO22,
HOP1, PCI8, MAM33, RPS24B, SEC6, YIL067C, RNR3, FIS1, EFM4, ARC15, SNP1, VHR1, GPP1, RPL34B, PCL7, NEO1, SYG1, MET30, PIG2, AGE2, CBR1, GVP36, APQ12, TED1, NOT3,
CST6, CKA1, BCY1, ULP2, SSM4, EMA17, EMC5, IRR1, YKE4, TIM44, RPB3, HIS6, FAF1, RPL2B, VID28, SNL1, YIL014C-A, MNT3, PDR11, TIR3, DOT5, EST3, FAA3, URM1, NAS2,
YIA6, EPS1, BET1, CFD1, INP51, YIL001W, SGN1, AIM21, DJP1, IST3, PAN1, EGH1, PRI1, MSL1, DSN1, STS1, SQT1, GAT4, VLD1, RPR2, YIR016W, MET28, YAP5, YIR020C, MRS1,
SEC11, DAL81, INA22, MND2, YVH1, DAL1, DAL4, DAL2, DCG1, DAL7, DAL3, MGA2, LYS1, NRE1, IRC24, HYR1, GTT1, YPS6, YJL225C, YJL218W, IMA5, YJL213W, ACO2, ELO1, ATG36,
FMP33, PIR5, HSP150, FBP26, INO1, DAS1, YUR1, YJL132W, SPT10, RPE1, NCA3, IME2, SET4, GSM1, MEF2, BBC1, SAG1, POL31, TDH2, MET3, ILV3, MDE1, BNA1, HUL4, MNN14,
BNA2, YJR079W, SFC1, YJR096W, ECM27, CPA2, JHD2, RSF2, NMD5, MET5, IML1, BAT2, YJR149W, DAN4, YJR154W, COS5, YKL222C, MCH2, COS9, SRY1, JEN1, TRP3, TOR2, PEX1, SDS22,
STE3, LST4, MCD4, PIR3, KDX1, RCN1, GPM1, MCR1, MYO3, PMU1, DGR2, OAC1, YKL107W, GFA1, APE1, CWP1, SRX1, MDH1, OSI1, YKL069W, YET1, MNR2, MSN4, FBA1, ANR2,
YKL033W-A, MAE1, SKA1, PUT3, MET14, OSH6, YKR005C, FOX2, YPT52, NTR2, DAL80, YKR045C, CCP1, MET1, DRE2, AIM29, ECM4, ESL2, UBP11, SIR1, YLL067C, YLL066C, GTT2, HSU1, JLP1,
YLL056C, YCT1, FRE6, YBT1, RNP1, VPS13, UBI4, IRC19, RRT7, FRA1, TPO1, ISA1, PAU17, KNS1, COX19, DPS1, SPO75, SFI1, LOT6, IRC25, UBR2, AAT2, MLH2, FRE8, OSW2,
BOS1, EMP46, CSF1, SUL2, KIN2, APC9, AHP1, TML25, YLR126C, RRN5, GID11, YLR152C, MAS1, DPH5, RFX1, YLR179C, ATG26, UPS1, NCW2, ATG38, BNA5, ARV1, GSY2, LCB5, RED1,
BOP2, CMG1, PIG1, YLR278C, RSO55, PUT7, CTS1, COQ11, YLR297W, MET17, ACO1, CDA1, ATG39, SPH1, NKP2, EST2, REC102, DIC1, ILV5, ATG33, VPS38, DCR2, STE11, CST9, PUN1,
URA4, ATG17, DIF1, CAR2, GMC2, HMG2, RIF2, YLR460C, YLR462W, YLR464W, YRF1-4, YRF1-5, YML133C, COS3, MSC1, YML122C, ATR1, CUE4, TSL1, RPM2, YML083C, CPR3, DAK1, NTE1, AIM32,
RRN11, CAT2, GLO1, YML003W, YMR007W, PLB1, SEC59, PEX9, STB4, FMS1, CSI1, EIS1, RCH1, IMP2, YET2, ARA2, ARG80, CSM3, AAC1, ARG7, NAT4, SNO1, SNZ1, YMR099C, SRT1,
YMR103C, YPK2, ILV2, SHH3, SAS2, JLP2, REC114, PSO2, LDO45, LDO16, RIM13, MLH1, HOT1, PAI3, SIP18, ECM5, FPY1, CTL1, ADD37, GCV2, SPG5, ICY1, ROT1, HFA1, DFG5,
GTO3, HOR7, PRM15, ATR2, CAT8, ABZ2, PRC1, FKS3, TGL3, SNO4, ERR3, YRF1-6, COS1, THI12, AAD14, MDJ2, BXI1, MSB3, MET2, GOR1, BSC4, POL2, LTO1, SIP3, MPA43,
ATG2, ZWF1, NAR1, LAP3, YNL234W, ELA1, SSU72, MER1, SPS19, SLZ1, YNL195C, YNL194C, SWT21, RHO5, APC1, FMP41, YGP1, PGA2, ALF1, YNL146W, SRV2, YNL134C, DMA2, INP52, YPT53,
AQR1, OCA2, POR1, SFB2, IDH1, NCE103, ARK1, SPO1, ASI3, CIT1, ATO2, ACC1, ARE2, BIO5, BIO4, BIO3, YNR065C, YNR066C, DSE4, YNR068C, BSC5, PDR18, MAN2, AIF1, AAD15,
CSS3, ENB1, HPF1, FRE7, PEX11, RIB4, ARG8, YOL131W, MCH4, MSB4, NDJ1, ITR2, IZH4, PKH2, PHM7, ATG34, ATG19, MET22, GPD2, ARG1, RRT8, GAS5, LAG2, YSP3, AUS1,
YOR019W, CIN5, AKR2, GLO4, CUE5, RSB1, SGT1, LPL1, NRT1, SKI7, RTS2, CRC1, YOR105W, ORT1, IDH2, SIA1, LSC1, ATG40, DCS2, MPC54, SYC1, GSP2, PTP2, SAS5, ODC2,
ISU2, HER1, DSE3, FSF1, TPO4, FSH3, RDL1, YOR289W, YOR302W, CPA1, RRG7, COT1, FAA1, HSH49, GNT1, MRS2, KRE5, TEA1, YOR338W, YOR343C, PYK2, MNE1, MEK1, PIP2, YOR365C,
GDH1, ATF1, AMF1, FRE3, YOR387C, YOR389W, HSP33, ERR1, PAU21, YRF1-7, ERR2, HSP32, YPL277C, SAM3, YPL264C, FUM1, ATG41, CIN2, YPL229W, PUS1, DDC1, MF(ALPHA)1, CTI6, CUP9, MLH3,
PEP4, RRD2, PPT2, PXA1, ODC1, MEI5, DBP1, CAR1, GDE1, FMP30, SSU1, YPL088W, YPL077C, GPI2, GCR1, UBP16, YPL071C, HTC1, LGE1, SRL4, SKS1, RMI1, IRC15, NCR1, SNF8,
CIT3, REC8, ATP20, YPR027C, HTS1, YMC1, YPR063C, YPR071W, MDM36, ASA1, GLD1, DBF20, RRG8, HOB2, TAZ1, ASN1, YPR147C, YPR148C, SUE1, TDA6, KRE6, GPH1, MMS1, MET16, AQY1,
HPA2, OPT2, YPR196W, YPR202W, YPR203W, HED1, BDH2, ACS1, FLC2, OAF1, GEM1, GCV3, CDC19, DRS2, NTG1, TFC3, KIN3, CDC15, UIP3, PRM9, YAT1, PHO11, YBL113C, YBL112C, YBL111C,
MIX23, BNA4, AVT5, ATG8, PRX1, KIP1, YBL055C, MOH1, FUI1, YBL036C, STU1, PET9, YBL029C-A, MCM2, APN2, ACH1, FMT1, ECM15, NTH2, YBR013C, POA1, YPK3, PDX3, QDR3, GIP1,
ZTA1, FMP23, YRO2, TSC3, YBR062C, CNM1, ECM2, YBR085C-A, SIP4, ARG3, TAX4, PRY1, PRY3, ICS3, SMC3, PSF2, ARG2, IKS1, LOG1, TDH1, AIM22, SDH9, GYP6, LOH1, NFT1,
YPR204W, YCL012C, YCR024C-B, YCR095W-A, LYS20, YEL076C, IMP21, YEL076C-A, LSO2, YHR213W-A, CMI7, DPI8, LSO1, LYS21, TAR1, YLR154C-H, YLR285C-A, VMA9, YOL155W-A, MIP6, MCO10, YRF1-8, SPO24, YBR196C-B, SNR68,
ADF1, ICR1, RUF21, WIP1, RDN5-1, YCL048W-A, YDL007C-A, CMI8, YEL009C-A, YGL194C-A, DPM2, YPR145C-A, RDN5-2, RDN5-5, YJR107C-A

RNA-seq analysis - WT vs TF Under-expression (indirect evidence; PMID 37431893). Strain SK1. Condition: Meiotic 2h: Cells were transitioning from premeiotic starvation into meiosis. They were grown in YPD for ~24 h to saturation, then inoculated into BYTA (1% yeast extract, 2% bacto tryptone, 1% potassium acetate, 50 mM potassium phthalate) at OD600 = 0.25 and grown 16–18 h at 30 °C to OD600 ≥ 5. Cells were then pelleted, washed with sterile water, and resuspended in SPM (2% KOAc, 0.02% raffinose, amino acid supplements, pH 7) at OD600 = 1.85, shaken at 30 °C and 275 rpm. At 0.5 h in SPM, β-estradiol (5 nM) and auxin (200 µM) were added simultaneously, followed by CuSO4 (50 µM) at 2 h to trigger IME1/4 expression and meiotic entry. Sampled at 2 h. Genes positively regulated (1001):
SEO1, YAL065C, YAL064W-B, FLO9, VID24, RAD16, TKL2, MAK5, ADH5, ARA1, TBS1, TOS1, SMP1, YPC1, PGI1, YBR197C, COS111, MET8, PCS60, AAG1, ERT1, THI2, VVS1, ENP1, MIC12,
EFM2, HSM3, UBX7, MAL33, MAL31, MAL32, VBA3, CHA1, SPB1, KTA1, EMC1, YCL042W, GLK1, GID7, SRO9, MXR2, RNQ1, SGF29, YCR006C, PGK1, CWH43, PMP1, NPP1, ARE1, ACL1,
PWP2, ATG15, RSA4, SSK22, PAT1, SRB8, YCR085W, CSM1, FIG2, KIN82, MSH3, YCR099C, EMA35, YCR101C, RDS1, THI13, AIM6, BRE4, SSB1, HBT1, SHR3, UGA4, HEM3, DLD1, NRP1,
SAS10, RPO21, RPL41B, YDL129W, VCX1, YDL124W, SNA4, EXP1, YFH1, YDL086W, RPP1A, MRK1, PSA1, KNH1, STP4, NPC2, PRP11, SIR2, PUS9, NOP1, MCD1, RMD1, TRP1, GAL3, MRH1,
LYS14, ENA1, TPI1, DET1, PST1, FMP16, TPS2, SED1, PDC2, TMS1, FOB1, YDR114C, MRX14, VBA4, INO2, YDR124W, ECM18, YCF1, RGP1, SAN1, CPR1, TRM82, ATC1, CRF1, HEM1,
LYS4, YDR262W, MTH1, HRQ1, SSD1, SUR2, PEX3, HXT6, ESF1, KEI1, DXO1, PHO92, RPP2B, ATO3, EFT2, CIN10, UTP5, PDR15, TRS120, RAD30, GPI19, HEH2, PFA5, MFA1, MRPL28,
RMT2, PEX29, CWC21, RIB3, PAC11, PKH1, RSM28, ITR1, SAM2, AGE1, STL1, FDC1, YDR541C, YEL073C, DSF1, YEL067C, AVT2, SOM1, HHY1, SDD1, AFG1, PAU2, TCA17, FRD1, GLY1,
VMA3, PMP2, GLC3, NUG1, GPA2, CHO1, HVG1, YER039C-A, YEN1, ERG28, ACA1, TPA1, FCY2, VHR2, RRT13, RGI1, PTP3, YER076C, UTP7, IES5, SPR6, SLX8, AVT6, COM2, UBP5,
SPI1, PET122, YER158C, RAD4, PUG1, SNO3, THI5, DAK2, ZNF1, EMP47, RGD2, LAM5, RPO41, RIM15, HAC1, FRS2, HSP12, SAD1, YFR006W, CMK1, ROG3, OSW7, SAP155, IRC7, ADH4,
PDE1, SDT1, BOL2, NCS6, TPN1, ROK1, HUR1, PMR1, INO80, RPL9A, RRT6, PCL10, SNT2, RSM23, CWC23, SCS3, GPG1, COQ8, TOS8, OLE1, TYW3, PNC1, SCW11, ALK1, PMA1,
STF2, MSB2, YGR018C, MTL1, THG1, ERV1, IMO32, GSC2, YGR039W, KSS1, TFC4, SCM4, FMP48, ART5, CTT1, NOP7, CLB1, UTP8, GPC1, CHO2, NSR1, PSD2, ERG1, ATF2, PBP1,
RNR4, CRH1, HIP1, TDH3, YCH1, TDA10, SER2, YGR210C, CCH1, SPG1, PFK1, SOL4, GCN5, ENO1, RAD2, PXR1, BGL2, UPA1, ZUO1, MAL12, PAU12, ARN2, ARN1, EFM1, YHL037C,
VMR1, GUT1, WSC4, MYO1, THR1, DAP2, SLT2, ERC1, MSC7, BCD1, SSZ1, RRP3, YHR078W, IRE1, LAM4, STE12, RTC3, GEP4, GRE3, YPT35, WSS1, YCK1, CHS7, LAM1, NMD3,
ENO2, STB5, OYE2, YHR180W, PTH1, ERG9, NVJ1, UTP9, AIM46, YHR210C, YHR213W, VTH1, CSS1, SOA1, SUC2, GUT2, RRD1, SSL2, FKH1, PRM5, YIL108W, DPH1, XBP1, SGA1, BMT5,
PRK1, AIM19, AIR1, RNR3, YRB2, YIL060W, RGI2, DFG10, MET30, AGE2, NOT3, CST6, CKA1, EMA17, BAR1, INP51, FLO11, DAL7, DAL3, NRE1, GTT1, YPS6, VTH2, HXT8, OPT1,
YJL206C, MBB1, MNN5, TOH1, ERG20, TPK1, JJJ2, FMP33, HSP150, CIS3, ROQ1, URA2, TRK1, NCA3, UTP10, LSB6, BCK1, YJL027C, RNR2, RRN7, CTK2, MPP10, MHO1, TDH2, TMA22,
RAV1, RAD26, MLO127, SSC1, ANB1, CYC1, RAD7, PTK2, MNN14, OPI3, MOG1, HOC1, CDC11, BUD4, VPS25, URA8, NNF1, YJR115W, TDA4, JHD2, STR2, NMD5, MCM22, DAN4, THI11,
JEN1, OXP1, LOS1, MST1, SDS22, DPH2, HYM1, ASH1, FAS1, PRS1, STE3, TPO5, TPK3, PIR3, KDX1, GPM1, NNR2, MCR1, SSH4, YKL107W, YPF1, YKL097C, CWP2, CWP1, YJU2,
YJU3, CUE2, TEF4, FBA1, SFK1, DCW1, MMO1, PHD1, MAE1, TCD2, GPX1, SPT23, SWD2, URB1, BYE1, OSH6, MEH1, PRY2, HEL1, DBP7, RPC37, BCH2, DAL80, GAP1, UIP5,
YKR045C, PLN1, FMP46, TRM2, YKR075C, PRP16, SRP40, PTR2, VBA5, MMP1, HSU1, YCT1, ENT4, PRP19, GRC3, TPO1, BPT1, PSR1, DRS1, THI73, NSE1, PSR2, IZH3, RAD5, PDC1,
NRS1, SPT8, ERG3, RFU1, SIC1, GAL2, ALT1, XDJ1, GEP5, NYV1, CHA4, CCW12, MSL5, YPS3, NHA1, YLR152C, ACS2, SHH4, IDP2, YLR177W, SAM1, EMG1, ECM22, IRC20, YEF3,
SYM1, HAP1, YCS4, RSO55, YHC1, CWC24, YLR326W, TMA10, GAS2, DIC1, ORM2, TAL1, RSC2, VID22, PSY3, CSR1, CCW14, ATP10, DUS3, SFP1, CTR3, DCK1, CNA1, ECM30, YML131W,
MSC1, VAN1, DAT1, BUL2, YML108W, TSL1, YML096W, HMG1, TCB3, COG8, HUG1, CMP2, GAL80, GSF2, AMD1, CVM2, PSP2, PPZ1, SPT5, PLB2, PLB1, ERB1, AAC1, NAT4, YMR084W,
SEG1, VBA1, UTP15, YMR103C, YPK2, EUC1, FOL3, SHH3, NCW1, YMR155W, ALD3, ALD2, PAI3, SIP18, CTL1, RGM1, SSO2, GYL1, PFK2, ERG12, SKY1, GUA1, RRP5, RNT1, FAA4,
RKR1, GTO3, YMR253C, URA10, SCS7, HAS1, PRC1, ATM1, ADH2, SCW10, PSE1, UPA2, YMR316C-A, ADH6, SNO4, ERR3, SNO2, THI12, PFA3, DAL82, EMW1, TOS6, RIM21, MID1, PCL1,
POP3, ERG24, ALP1, ORC5, RPA49, CWC25, SLA2, NAR1, LAP3, YTP1, PDR16, MGS1, GCR2, YNL190W, NOP13, RIA1, YNL162W-A, YGP1, PGA1, INN1, THO2, ESBP6, NAF1, LEU4, MET4,
NIS1, MLF3, SUN4, AQR1, MTQ1, MSG5, NCE103, BCL1, YNL034W, RCM1, ARK1, HEF3, IDP3, URK1, PHO91, YNR014W, ACC1, RCF2, BUD17, ARC35, MRPS12, DBP6, MRX15, COQ2, AGA1,
FPK1, PUL4, YNR065C, DSE4, MAN2, AIF1, COS10, HPF1, FRE7, GRE2, CTR9, PPM2, RTC1, BSC6, TRM11, HRP1, MSN1, HAL9, DUF1, MHF1, ADH1, RIB2, INP54, CRT10, APM4,
THI20, DDR2, GSH2, PSK2, TSR4, TAT2, TOS7, RCL1, RRP6, DFG16, ETT1, SLD7, YOR072W, TGL5, TCB1, CMR2, RIO1, GCY1, RGA1, EFT1, SFL1, RPB2, PDR5, NFI1, YRM1,
DCS2, SER1, YOR186W, THI72, DED1, STE13, WTM2, PUS7, SRL1, VPH1, YTM1, YPK9, BUD7, MCH5, SNU66, NOP58, COT1, TEA1, RPA190, PUT4, CIN1, VTS1, PDE2, PIP2, RPS12,
FRE5, YOR389W, HSP33, ERR1, PAU22, ERR2, HSP32, YPL277C, APM1, YPL257W, YAH1, GAL4, IQG1, VMA11, NSL1, FAS2, YPL229W, NEW1, GRE1, FMP40, FLC1, TPK2, TCO89, PPQ1, TRE1,
DAP1, REV3, SET6, SVS1, YPL162C, PET20, TGS1, MKK2, GIP3, NAN1, IDI1, NOG1, GLR1, RPS9A, GCR1, HTC1, DIG1, MET31, PMA2, TRM44, IRC15, RPA135, CSR2, NTO1, TAH18,
TKL1, MRL1, ASR1, PIS1, MRI1, THI22, CTR1, MSS18, RRP9, TDA6, KRE6, BSP1, YPR172W, ATG13, OPT2, YPR195C, AI2, AI3, AI5_ALPHA, SNR83, COX3, GDH3, BDH1, FLC2, CLN3,
CDC19, RBG1, MAK16, FUN26, CCR4, ATS1, FUN30, CYS3, VPS8, BUD14, ADE1, KIN3, BRN1, AAR2, KTI11, TOD6, PIN4, MOH1, RRT1, FUI1, URA7, PEP1, ACH1, UGA2, YBR013C,
GRX7, MNN2, GAL7, GAL10, GAL1, FUR4, OLA1, HMT1, CHS2, QDR3, GIP1, ZTA1, REG2, RFS1, YRO2, ECM2, TIP1, SLM4, ECM33, TEC1, IST2, TOK1, TRL1, PRY1, PRY3,
LAS21, TDH1, MTR4, MHP1, HCA4, NFT1, YKR104W, YAR009C, YBR182C-A, YCL019W, YCR024C-B, EGO2, YDR034C-D, MHF2, YBL005W-B, SNR19, RDN18-2, RDN25-2, YDR034C-C, YDR098C-B, YDR098C-A, YDR210C-C, YDR261C-C, YDR316W-B, YDR316W-A,
YDR365W-B, YDR365W-A, YER160C, YER053C-A, YER138C, YER137C-A, YER159C-A, YFL002W-A, YGR161C-D, YGR027W-B, YGR038C-A, YGR038C-B, YGR027W-A, YGR161C-C, RUF5-2, YHR050W-A, YJR027W, YJR028W, YJR026W, LLP1, YLR157C-B, YKL096C-B, RDN37-2, YLR035C-A, TAR1,
YLR154C-G, YLR157C-A, YLR227W-B, YLR227W-A, YLR256W-A, NME1, YLR410W-A, YML045W, YML039W, YML040W, YMR045C, YMR175W-A, YMR315W-A, YNL284C-A, YNL284C-B, YNL054W-A, YOL103W-B, YOL103W-A, YOR142W-B, YOR142W-A, YOR192C-A, YOR343W-B, YOR343W-A, YPL257W-A, YPL257W-B,
YPR158C-D, YPR137C-B, YPR137C-A, YPR158C-C, YPR158W-A, YBR012W-A, MNC1, YJL077W-B, SNR31, SNR33, SNR4, SNR62, SNR66, SNR68, SNR69, SNR70, SNR72, SNR73, SNR74, YBR012W-B, YCL020W, YDR210C-D, YDR210W-B, YDR261C-D, YDR261W-A,
YDR261W-B, YFL002W-B, YGR161W-A, YGR161W-B, YHR214C-B, YHR214C-C, YJR029W, YLR410W-B, YML045W-A, YMR046C, YMR050C, YMR051C, YNL054W-B, YOR192C-B, YPR158W-B, SRG1, YBL100W-A, YBL100W-B, RUF23, YCL048W-A, YJL077W-A, MIN9, DPC7, RUF5-1, RDN18-1,
RDN25-1

RNA-seq analysis - WT vs TF Deletion (indirect evidence; PMID 37431893). Strain SK1. Condition: Mitotic, 30min: Cells were in mitotic, log-phase growth. They were grown in YPD (1% yeast extract, 2% peptone, 2% dextrose, 22.4 mg/L uracil, 80 mg/L tryptophan) for ~24 h to saturation, then back-diluted into fresh YPD to OD600 = 0.2 and grown ~3 h to log phase (OD600 ≥ 0.5). Once in log phase, β-estradiol (40 nM) was added, followed 30 min later by auxin (200 µM) at t=0min. Sampled at 30 min. Genes positively regulated (1324):
YAL065C, FLO9, PHO3, FES1, SIF2, CYC8, PTC4, OPY1, SHE3, AGP2, HSL7, TBS1, RPB5, SLI15, ICS2, AMN1, TOS1, UBS1, SMY2, RPS6B, YPC1, GDT1, BEM1, LDH1, KTR3,
AME1, NGR1, PBP2, DAD3, AAG1, THI2, GPX2, YPT10, TSC10, EFM2, SSH1, YBR287W, VBA2, PHO89, KAR4, FUS1, KCC4, YCR085W, PAU3, LRG1, PHO13, HO, WHI4, PRR2, YDL211C,
CWC2, NHP2, GLE1, ACK1, YDL199C, SNF3, ARF1, RPL35A, PPH22, PCL9, AIR2, DLD1, PAR32, FAP7, CDC9, CLB3, COP1, RPO21, RPL35B, PPH21, RPP1B, YDL129W, VCX1, PCL2, HNT1,
HEM25, CYK3, RRP42, MSS2, RPS16B, RPL13A, RPP1A, THI3, MRK1, RPL31A, BRE1, UBC9, MBP1, LHP1, KNH1, SIT4, FAD1, PRP11, SIR2, PRM7, BSC1, PUS9, RPN4, RPT2, PTC1,
MCD1, RMD1, RCR2, PSF1, KCS1, RPS11A, HEM13, LCB2, AIM7, IPT1, PPH3, STN1, SLU7, VTC5, DNF2, GIS1, YDR102C, STE5, YDR109C, FOB1, PDS1, MRX14, YDR124W, SAC6, HPR1,
PEX7, SAN1, SWI5, CTH1, ENT5, CPR1, SAC3, SEC1, SUP35, HMO1, NGG1, CDC1, ATC1, UPS3, REF2, RKM2, VPS64, SPC19, UME6, AHA1, RAD9, HTB1, HTA1, PCF11, IVY1,
RTN1, PRP42, MNN10, VHS1, YDR249C, PAM1, YDR262W, CIA1, RRP45, SUR2, PRO1, GPI11, RSC3, GIC2, TFB1, PIB1, SWA2, DAD4, YCG1, UBX5, GPI8, RQC1, SWR1, MSN5, YDR338C,
FCF1, PAL1, YPQ2, TRR1, ESF1, KEI1, YRA1, RPP2B, SAC7, SPT3, RPT3, UTP5, HPT1, TRS120, SIZ1, STE14, YDR415C, SYF1, RPL12B, ARO80, SIP1, RPN9, TIF35, DOT1, SSN2,
YDR444W, RPS17B, ADA2, RPS18A, YHP1, TFB3, MFA1, PKH3, RPL27B, TRS31, SNF1, KRE2, VPS72, IZH1, RSM28, ITR1, RPL37B, GIN4, GNP1, EMI2, SPS1, HLR1, AVT2, CIN8, HAT2,
RPL12A, MAK10, AFG1, FRD1, IES6, ANP1, SNU13, EAF5, GLC3, IRC22, TIR1, BUD25, BIM1, SPC25, GPA2, RPN3, SRB4, FIR1, EDC2, ARB1, PHM8, MXR1, SAH1, ERG28, SPO73,
SAP1, FCY2, RPL34A, PCL6, VHR2, RGI1, MOT2, VTC1, PTP3, ICP55, TSC11, UBC6, RPS8B, GLE2, SHO1, SCS2, NSA2, RPS26B, GLC7, EMP65, BEM2, MYG1, YER158C, SPT2, RAD4,
CHD1, BCK2, RPH1, RAD3, GRX4, SNO3, ZNF1, SWP82, RGD2, SEC53, RPO41, MOB2, MIL1, RIM15, GYP8, STE2, MDJ1, IES1, VTC2, CDC14, RRT5, RPL29, RSC8, SAP155, ERJ5,
HXK1, HXK2, PDE1, BRR6, RTF1, HAP2, SEC15, YPT32, MIG2, SPT16, CHC1, YIP4, YGL193C, CDC55, MPT5, SUT1, NUT1, RPL9A, ROG1, RPS2, NAB2, PRP43, COQ8, CDC20, SLD3,
RMD9, RPL28, YGK1, NUP145, MIY3, MPC1, DBP3, RPL7A, DUO1, RAD6, OLE1, TYW3, OCH1, MIG1, AGA2, RPL24A, RPL30, MPO1, CDH1, ERG26, ECT1, SEC9, MSB2, YGR026W, IMO32,
TIM21, RPL26B, YGR035C, KSS1, RME1, SCM4, YGR054W, ERG25, ADE6, PEX8, YGR079W, TOM20, RPL11B, UTP22, RPS23A, YGR122W, BTN2, NAT2, RPL24B, RSR1, CYS4, CHO2, TIF4631, ERG1, ATF2,
RNR4, SNG1, ZPR1, RPS0A, CCH1, TOS2, HSV2, AZR1, SMI1, PHO81, KEL2, YAP1802, MPC3, GCN5, MES1, SCW4, YOR1, ZUO1, BIO2, GUT1, OCA5, SNF6, OPI1, APM2, YHL017W,
STE20, LAG1, HSE1, RPL14B, LEU5, GPA1, ERG11, RPL27A, YSC83, RPN1, RRM3, YHR033W, BRL1, MSC7, FSH1, SMF2, CIC1, RSC30, MED6, GIC1, SSZ1, SSF1, DYS1, RRP4, ERG7,
OSH3, IRE1, KSP1, STE12, IPI1, GAR1, PAL2, SFB3, SBE22, GGA2, APE4, RPL42B, CHS7, SKG6, MTC6, RTT107, KEL1, THP2, DBP8, NMD3, ATG7, CTR2, ROF1, ERG9, EGD2,
NVJ1, RIX1, PPX1, SKN7, SET5, YHR214W, AXL2, XBP1, BAR1, MPH1, FLO11, CBP1, UBP12, RPS14B, RPS22A, SWE1, MNN5, MNN11, RBH1, RPL17B, ASG7, ERG20, HAL5, CIS3, FAR1,
SFH5, ROQ1, TIF2, RPS21B, TRK1, PBS2, GCD14, YJL118W, PHO86, ASF1, LSB6, SAP185, BCK1, RNR2, TPH3, VTC4, SUI2, GEA1, RAV1, RAD26, POL32, TAH11, CYC1, NPA3, CDC11,
ACF4, YJR084W, STE18, BUD4, FIP1, TDA4, STE24, YJR124C, VPS70, PMT4, MGM101, RPS4A, HMS2, PGU1, DOA1, STE6, EAP1, PTK1, DPH2, ASH1, SPE1, FAS1, COY1, KKQ8, TPK3,
PIR1, RSM22, DBR1, CTK1, RMA1, PGM1, RRN3, SSH4, PRR1, SLD2, SEG2, HSL1, CWP2, YJU2, MBR1, CAB3, PSG1, STB6, NUP120, DCW1, PRI2, MMO1, PHD1, SPC42, RGT1,
IXR1, TFA1, SPT23, RAM2, SWD2, HCS1, MRT4, LAC1, DID4, RSC4, PRY2, HEL1, SET3, KAE1, UIP5, HFL1, TIF1, SIS2, YKR075C, MTD1, RPF2, DAD2, TVP38, PTR2, RPL40B,
FLO10, MHT1, MMP1, YLL054C, RPL8B, PRP19, GRC3, YLL032C, GPI13, HSP104, SSA2, SPA2, YEH1, PSR1, ORC3, RLP24, PSR2, YLR030W, YLR031W, RAD5, AFB1, NFG1, TRX1, MLO50, FCF2,
IES3, ERG3, REX2, FRS1, BMT6, PER33, PET309, LAM6, SIC1, SRL2, RAX2, ALT1, GEP5, GIS3, REX3, HOG1, AVL9, MSL5, CLF1, YPS3, PDC5, NHA1, SLS1, CBF5, RPL37A,
EMG1, PWP1, HMX1, CLB4, CPR6, RSA3, UTP13, UCC1, ECM22, CDC42, EST1, THI7, MAP1, YLR257W, HSP60, NEJ1, YCS4, YSH1, GCD7, CDC25, RPL38, NMA1, MID2, RPS25B, GAS2,
RPL26A, YLR345W, KAP95, ORM2, BUD8, TAL1, RSC2, ADE13, RPS22B, MDM30, ROM2, ELO3, VID22, PSY3, CTF3, RPS29A, DUS4, RPL31B, VIP1, INA1, CNA1, RPS1A, FPR4, SST2, ERG13,
PGA3, TUB3, PHO84, GTR1, VAN1, TAF8, BUL2, SEC65, NUP188, UFO1, AIM33, YML082W, TDA9, HMG1, TCB3, ORC1, TEM1, MFT1, PIF1, CYB2, YML053C, SUR7, GSF2, PRP39, YMD8,
NDC1, RPS18B, RPS17A, CVM2, YML018C, PSP2, PPZ1, ERG6, GIS4, CDC5, AIM34, PLB2, HXT2, ERG5, SOK2, ARP9, MIH1, MSN2, IOC4, RNA14, TVP18, RCO1, CTF18, ISF1, SEG1,
PDL32, VBA1, NPL6, UTP15, MUB1, EUC1, FOL3, ASC1, ADE17, STO1, RRB1, ERG29, GAT2, YMR141C, RPL13B, TIF34, YIM1, YMR155W, HLJ1, DNF3, MSS11, PAH1, EAR1, DDR48, MMT1,
SPT21, SSO2, HSC82, RPL36A, CLN1, ERG2, ERG12, GAS3, ERG8, UBP8, RPS10B, TAF9, RPL20A, ZRC1, FAA4, GFD1, TIF11, RSN1, URA10, ZDS1, AEP2, TDA1, LCB1, ADE4, ATM1,
UBP15, SCW10, GAS1, PSE1, NIP1, UPA2, YMR317W, RPD3, PFS2, EMW1, RPL18B, TRF5, CLA4, PUS4, MID1, RFC3, PCL1, CAF40, SEC21, ERG24, PRM1, CAF120, SEC2, ALP1, PIK1,
DSL1, GIS2, NRD1, KEX2, SIN4, PDR16, CNM67, ATG4, MGS1, PPN2, RAP1, IES2, RRG9, VID27, RTT106, SPS18, PSY2, GCR2, WHI3, CHS1, KAR1, RPS3, MDG1, BNI5, IBD2,
RIA1, NSG2, CUZ1, YCK2, INN1, RPC31, MFA2, MPF1, AAH1, YNL140C, SPC98, NMA111, NCS2, DBP2, CYB5, YAF9, AVT4, MIC27, OCA1, PHO23, RPS7B, NST1, TCB2, EOS1, NIS1,
APJ1, RNH201, RPL9B, SUN4, YDJ1, MSG5, COX5A, SLM2, BDP1, HHF2, EFM6, RCM1, YNL019C, PUB1, HEF3, SIS1, RLP7, NRM1, YNR014W, RCF2, ATP23, CPR8, SSK2, PPG1, ABZ1,
SOL1, ZRG17, MVD1, AGA1, PET494, FPK1, YNR048W, NOG2, DCP1, CTR9, CDC33, PFK27, YGK3, MDH2, TRM11, HRP1, RPS19A, RPL18A, MSN1, WSC3, RFC4, TRM10, HAL9, DUF1, MHF1,
DSC2, MAM3, PSH1, SPE2, NOP12, RPS15, YOL036W, TOS7, RCL1, CSI2, TOP1, RPB11, SIN3, IZH2, SGT2, SLG1, TIR4, PET127, HSP10, AHC1, STI1, HMS1, HIR2, CKB2, WHI2,
DBP5, STD1, ETT1, TMC1, VHS3, NOB1, CKA2, MSA1, ALG8, VAM10, GYP1, TGL5, LPX1, TCB1, VPS21, ECM3, CMR2, RKI1, NUP1, RAS1, VAM3, RGS2, INP53, TFC7, CEX1,
RPO31, LEO1, ADE2, THI80, MDM32, RPB2, SLP1, ISN1, NFI1, SME1, SEY1, YRM1, MED4, GAC1, MSB1, DED1, MGM1, STE4, RFC1, STE13, WTM1, MGE1, KIN4, DFR1, HES1,
ESA1, SRL1, SEC63, MOD5, HEM4, PLP2, YOR283W, HUA2, MPD1, YOR292C, RPS10A, RRS1, YOR296W, TIM18, MBF1, BUD7, RAX1, RPL20B, SPS4, SFG1, LDB19, FRT1, MIP1, ALA1, RPA43,
YOR342C, TYE7, REV1, PUT4, GDS1, CIR2, VTS1, PRT1, RPS12, NDD1, RDR1, APM1, THI21, CLN2, BBP1, HFI1, GYP5, GAL4, YPL247C, YPL245W, SUI3, SSO1, FAS2, NEW1, FLC1,
PCL8, SAR1, SRP72, HRR25, RPL7B, POS5, MRN1, RTT10, PPQ1, CBC2, MRX4, SET6, SVS1, YPL162C, CDC60, PET20, TGS1, PRM4, KIP2, PRP46, RPL33A, FRK1, COX11, SPO19, NAN1,
TFB2, IDI1, SSE1, SYH1, ATG21, PNG1, SEC62, RPS6A, RPS9A, RPL21B, ALD6, MFM1, SUR1, MNN9, DIG1, SSN3, YPL039W, MET31, EGD1, SVL3, MET12, VTC3, CTF19, SWI1, RRP12,
TAF3, AEP3, HAL1, SUT2, CMR3, TIF6, SDD4, EAF3, CCL1, YOP1, APL4, NTO1, GLN1, VMA13, ERV2, IRC16, TIP41, TIF5, PUF2, THP3, MAK3, NHP6A, SMK1, TFB4, ARO7,
JID1, NOT5, GRS2, YPR084W, SYT1, YPR096C, ALE2, RGC1, MRI1, THI22, AXL1, CTR1, YLH47, RPS23B, SPN1, MSS18, CTF4, RRP9, MEP3, CUR1, RHO1, BSP1, DPB2, RPO26, SNR81,
SNR83, GDH3, GPB2, CDC24, MTW1, PRP45, MYO4, SAW1, LTE1, TPD3, SSA1, SEN34, BUD14, ADE1, SWH1, YAR066W, YAR068W, MRX3, RPL32, RPL23A, BOI1, YBL081W, NUP170, PRS4, UBP13,
SKT5, YEL1, TOD6, PIN4, PSY4, ECM13, PRE7, SHE1, YBL028C, RPL19B, LSM2, PEP1, FUS3, ALK2, HTA2, HHT1, GAL1, OLA1, CDS1, YBR032W, RPS11B, REG2, RFS1, MUM2, ORC2,
NRG2, BAP2, TAT1, HSP26, RDH54, RPG1, UBC4, TEC1, MIS1, RPL19A, IST2, RFC5, POL30, TOK1, SRS2, YAR009C, YCL019W, YDR034C-D, MHF2, YBL005W-B, SNR19, YDR034C-C, YDR098C-B, YDR098C-A, SNR17B,
YDR210C-C, CSH1, YDR246W-A, YDR261C-C, YDR316W-B, YDR316W-A, YDR365W-B, YDR365W-A, YER160C, YER138C, ITS2-1, YER137C-A, YER159C-A, YFL002W-A, YGR161C-D, SNR17A, YGR027W-B, YGR038C-A, YGR038C-B, YAR010C, TLC1, YGR027W-A, YGR146C-A, YGR161C-C, YGR204C-A,
YGR240C-A, RDN58-2, YJR027W, YJR028W, YJR026W, YLR157C-B, YKL068W-A, YLR035C-A, YLR157C-A, YLR227W-B, YLR227W-A, YLR256W-A, YLR410W-A, YML045W, YML039W, YML040W, YMR045C, YNL284C-B, SNR18, AMK1, YNL054W-A, YNL042W-B, YOL103W-B, YOL103W-A, YOR142W-B,
YOR142W-A, SNR13, YOR192C-A, YOR343W-B, YPL257W-A, YPL257W-B, YPR158C-D, LSR1, YPR137C-B, YPR137C-A, YPR158C-C, YPR158W-A, YBR012W-A, YJL047C-A, SNR24, SNR30, SNR34, SNR36, SNR37, SNR38, SNR39B, SNR4, SNR40, SNR44, SNR47,
SNR48, SNR49, SNR50, SNR52, SNR54, SNR59, SNR63, SNR64, SNR69, SNR71, SNR73, SNR75, SNR76, SNR77, SNR8, YBR012W-B, YCL020W, YDR210C-D, YDR210W-B, YDR261C-D, YDR261W-B, YFL002W-B, YGR161W-A, YGR161W-B, YHR214C-B,
YHR214C-C, YJR029W, YLR410W-B, YML045W-A, YMR050C, YMR051C, YNL054W-B, YOR192C-B, YPR158W-B, YNCP0022W, YNCP0007C, YNCP0008C, YNCG0039W, YNCP0017C, YNCL0001W, YNCL0036C, YNCG0009C, RPR1, SCR1, YBL100W-A, YBL100W-B, COX26, RDT1, RDN58-1

RNA-seq analysis - WT vs TF Under-expression (indirect evidence; PMID 37431893). Strain SK1. Condition: Mitotic, 15min: Cells were in mitotic, log-phase growth. They were grown in YPD (1% yeast extract, 2% peptone, 2% dextrose, 22.4 mg/L uracil, 80 mg/L tryptophan) for ~24 h to saturation, then back-diluted into fresh YPD to OD600 = 0.2 and grown ~3 h to log phase (OD600 ≥ 0.5). Once in log phase, β-estradiol (40 nM) was added, followed 30 min later by auxin (200 µM) at t=0min. Sampled at 15 min. Genes positively regulated (1126):
YAL065C, FLO9, PHO3, VID24, SND3, AIM3, CYC8, LYS2, TEF2, VMA2, HSL7, ARA1, TOS1, EHT1, GDT1, PGI1, MET8, PYC2, YBR220C, PCS60, VHC1, AAG1, VVS1, ALG7, ENP1,
ARO4, TSC10, REI1, SDH8, EFM2, SSH1, MGR1, GFD2, LSB5, MXR2, NFS1, SGF29, ILV6, STP22, LDB16, YCL002C, PGK1, CWH43, MAK31, PMP1, FEN2, SYP1, ELO2, IMG1, BUD23,
ARE1, ACL1, RSC6, PWP2, YIH1, BUD31, SED4, ATG15, RSA4, SSK22, SOL2, PAT1, PTC6, TUP1, FIG2, CDC39, AAD4, OST4, PTP1, SSB1, YDL211C, GGC1, SEC31, RPL41A, GLT1,
COP1, BPL1, RPO21, RPL41B, VCX1, PCL2, SNA4, RRP42, COX9, IDP1, SYO1, RPS29B, TSR1, LHP1, KNH1, STP4, PRM7, BSC1, GPD1, NOP1, YDL012C, SOK1, SNQ2, RPL4B, FAL1,
RPS11A, PST2, BAP3, IPT1, TVP23, ARX1, MRPL1, TRM1, ARO1, PEX7, SAN1, MKC7, KGD2, CPR1, RPA14, HOM2, SUP35, SDH4, ATC1, CCT6, MSC2, HTB1, HEM1, RTN1, LYS4,
RNH202, RRP45, SSD1, SUR2, TIM11, HXT7, HXT6, HXT3, YPS7, TRR1, YRA1, ATO3, EFT2, UTP5, HPT1, ADE8, STE14, HKR1, NPL3, PPM1, NHX1, MFA1, RPL27B, YDR476C, CWC21,
KRE2, IZH1, SAM2, GNP1, GRH1, EUG1, SNA2, APA2, YEL077C, DLD3, YEL068C, SIT1, CAN1, PCM1, AFG1, GLY1, IES6, GTA1, UTR2, UTR4, RAD23, ANP1, MCM3, SPF1, VMA3,
SNU13, RIP1, URA3, PMP2, IRC22, FMP52, TIR1, SPC25, ISC1, SBH2, GPA2, GCD11, CHO1, YPT31, YER034W, ARB1, SAH1, ACA1, TPA1, HOM3, FCY2, FCY21, FCY22, CEM1, ARG56,
ALD5, RPS24A, GET2, YER084W, ILV1, SBH1, DOT6, PTC2, TRP2, MET6, PUP3, RAD51, PRS2, RPS8B, KAP123, AVT6, SCS2, NSA2, LCP5, RPS26B, UBP5, FTR1, PET122, OXA1, MYG1,
DNF1, RPH1, PDA1, YFL051C, ALR2, FET5, ACT1, YPT1, TUB2, MOB2, RIM15, FRS2, LPD1, WWM1, DEG1, LSB3, PHO4, CDC26, IRC7, ADH4, ZRT1, HXK2, MTO1, ADE57, MIG2,
YGL204C, YIP4, GCN1, MPT5, NUP49, SUA5, ARO2, FLC3, RPL1B, SOH1, SCS3, MET13, RPS2, NAB2, MLC1, SCY1, DBP3, HNM1, RPL7A, MNP1, SDS23, OLE1, HEM2, MIG1, AGA2,
STT3, CKB1, PUF4, ERG4, LEU1, PMA1, CDH1, MSB2, YGR025W, IMO32, GSC2, YGR035C, ACB1, YGR054W, MUP1, ERG25, ADE6, COX18, SPT4, PEX8, YGR079W, TOM20, ASN2, ENP2, CYS4,
NSR1, ERG1, ATF2, QCR9, CRH1, HIP1, TDH3, ADE3, ZPR1, PEX21, PFK1, YAP1802, SDA1, ENO1, TNA1, MES1, BGL2, ERV29, ZUO1, BIO2, YRF1-3, ARN1, RPL8A, GUT1, GOS1,
OCA5, SNF6, OPI1, RPS20, PRS3, STE20, ERG11, SOD2, DED81, YHR020W, YHR022C, MAS2, THR1, RRM3, ERC1, VMA10, SRB2, NCP1, FSH1, SMF2, CIC1, GIC1, SSF1, RRP4, TRM5,
ERG7, NOP10, SAM35, IPI1, GAR1, HXT4, HXT1, PAL2, SFB3, GGA2, APE4, DMA1, MSH1, NSG1, YCK1, SKG6, SOL3, MTG2, DBP8, ENO2, CTR2, OYE2, SVP26, ERG9, EGD2,
MDM31, RPN10, RPS4B, SKN7, BAT1, FLO5, YHR214W, IMD2, CSS1, YIL165C, RRD1, SSL2, CCT2, AXL2, VHS2, AYR1, SIM1, POG1, HPM1, SEC24, YIL108W, XBP1, UTP25, ICE2, SER33,
RPS24B, EFM4, ARC15, VHR1, YIL055C, GPP1, MMF1, SYG1, MET30, PKP1, GVP36, APQ12, SSM4, YKE4, TIM44, HIS6, FAF1, RPL2B, BAR1, PDR11, TIR3, FAA3, STS1, SQT1, YIR016W,
FLO11, MRS1, YVH1, LYS1, IRC24, HXT8, OPT1, CBP1, NUC1, NCE101, ACO2, MBB1, PHO90, ELO1, CDC6, RPS14B, RPL39, GON7, MNN11, KRE9, HSP150, FAR1, SNA3, TIM17, TIF2,
MRS3, URA2, ALB1, YJL118W, UTP10, RNR2, RRN7, OST1, TDH2, ILV3, ESS1, TES1, RAV1, URB2, VPS55, RPA12, TOR1, YAE1, LIA1, OPI3, MIR1, BNA2, RPL43B, ADO1, CPA2,
YJR115W, TDA4, STE24, PMT4, MGM101, HMS2, DAN4, PGU1, DOA1, EMC3, PTK1, ACP1, DPH2, FAS1, RPL17A, ZRT3, TPO5, MCD4, PIR1, RPS27A, AVT3, SDH3, PMU1, PGM1, RRN3,
KTI12, AAT1, GFA1, APE1, MTC2, CWP2, CWP1, NUP100, FBA1, TOA2, TMA19, SFK1, MMO1, RGT1, TUL1, IXR1, MAE1, SPT23, RAM2, ARC19, LAC1, AUR1, MRP17, PRY2, DBP7,
RPC37, UTH1, SHB17, UIP5, PLN1, NAP1, YSR3, TRM2, TIF1, UTP30, PAM17, CCP1, SIS2, YKR073C, YKR075C, MTD1, RPF2, MRPL20, RPL40B, FLO10, MMP1, YLL056C, YLL053C, AQY2, COF1,
YBT1, ENT4, RIX7, GPI13, TPO1, ISA1, POM33, DPS1, PSR1, COX17, NOC3, NSE1, PPR1, MEU1, POM34, PSR2, IZH3, AAT2, SMF3, AFB1, NFG1, PDC1, RPS0B, EMA19, ERG3,
SHM2, REX2, FRS1, BMT6, RFU1, BUD20, FMP25, EMP70, RAX2, ALT1, GEP5, GIS3, ICT1, CCW12, MSL5, YPS1, YPS3, ZRT2, PDC5, TIS11, RKM5, SLS1, RRN5, STM1, ACS2,
CBF5, YLR179C, SAM1, EMG1, NCW2, PWP1, MSS51, TUB4, MSC3, UTP13, UCC1, BNA5, TOP3, THI7, YEF3, RPS28B, EXG1, MET17, ACO1, STT4, MID2, VRP1, FKS1, KAP95, ORM2,
NIT3, TAL1, ILV5, ADE13, STP3, SEC61, STE23, CCW14, COX8, AFG2, UTP21, INA1, IMD3, MRPL4, GAB1, YRF1-4, YRF1-5, RSC9, ERG13, PGA3, TUB3, PHO84, NDI1, DAT1, CTK3,
YML108W, CAC2, YML082W, TDA9, HMG1, NTE1, SML1, IMD4, SUR7, GAL80, RSE1, GSF2, AMD1, NDC1, TSA1, APT1, ERG6, GIS4, MIX17, PLB2, PLB1, HXT2, ERG5, MSN2, ARG80,
MCM1, NUP116, FET3, NAM7, UTP15, ILV2, ASC1, ADE17, NCW1, PKR1, RRB1, NDE1, TIF34, SWP1, RGM1, ERG2, TOM40, PFK2, GAS3, GUA1, ERG8, FMP42, MRPL44, RRP5, RPL20A,
ZRC1, COX7, TPS3, RSN1, SCS7, RCE1, DSK2, MRPL33, HAS1, LCB1, PRC1, ADE4, ATM1, ADH2, SCW10, GAS1, PSE1, UPA2, YMR317W, ADH6, EGT2, KRE1, VNX1, ABH1, EMW1,
MCK1, RPS19B, RPL18B, MID1, CAF40, WSC2, POP3, ERG24, PRM1, CAF120, MET2, BOR1, LYP1, YIF1, FOL1, SUI1, NAR1, LAP3, KEX2, POP1, ADE12, ALG9, SSB2, YNL208W, WHI3,
YNL184C, RPS3, TDA7, MFA2, AAH1, FPR1, KRE33, CPT1, NAF1, NMA111, MRP35, RPC19, DBP2, LEU4, YNL095C, RNH201, TOM7, RPL16B, SUN4, AQR1, NOP2, POR1, MSG5, SFB2, YNL046W,
LAP2, YIP3, IDH1, HHF2, FAP1, PHO91, YNR014W, SMM1, ACC1, RCF2, YNR021W, SEC12, CPR8, MRPS12, DBP6, MVD1, AGA1, TRM112, POP2, NOG2, HOL1, FRE4, ENB1, HPF1, PEX11,
RIB4, PPM2, PFK27, HRT1, ALR1, YGK3, SHR5, WSC3, WRS1, TRM10, ADH1, IRA2, THP1, PRS5, MAM3, GPD2, ARG1, SPE2, GAL11, RPS15, GAS5, DIS3, TAT2, TOS7, RCL1,
CSI2, IZH2, ALG6, SLG1, TIR4, TOM6, DBP5, STD1, NOB1, RPL3, MSA1, ALG8, TGL5, WHI5, LPX1, OST3, ECM3, NUP1, RAS1, RGS2, RPO31, PFY1, ADE2, EFT1, IDH2,
SFL1, ARP8, LSC1, PNO1, PDR5, PNS1, RPS28A, LAS17, MSB1, DED1, RPB8, WTM1, MKK1, ENV9, SRL1, VPH1, YTM1, MPD1, YOR302W, CPA1, BIL1, MCH5, DGK1, ALA1, TEA1,
RPA190, GDS1, CIR2, VTS1, PDE2, GPB1, FIT3, FEX1, FEX2, SAM3, ATP15, MDL2, FUM1, YAH1, RPL36B, RBD2, YPL245W, SSO1, FAS2, YPL229W, NEW1, FMP40, FLC1, NIP7, RPL7B,
NAB3, POS5, MRN1, SVS1, CDC60, PEP4, GIP3, ISU1, RPL5, TBF1, HHO1, NAN1, SEC62, NOG1, RLM1, ELP3, RPL21B, YPL068C, HTC1, ALD6, PDR12, DIG1, CAM1, MRX11, SKS1,
CTF19, SWI1, RRP12, LSP1, HAA1, RPA135, TIF6, YME1, YOP1, HTS1, ARP7, GLN1, VMA13, NHP6A, YPR053C, ROX1, TKL1, TEF1, RPC40, MRD1, PIS1, ALE2, YLH47, SCD6, TOM5,
NOC4, ASN1, PIN3, TPO3, KRE6, CSA1, SEC23, SMX3, DPM1, QCR2, AQY1, FLC2, GCV3, PTA1, ERV46, CLN3, CYC3, CDC19, PMT2, FUN26, CCR4, ATS1, SYN8, CYS3, BUD14,
ADE1, SWH1, FLO1, YAR066W, YAR068W, ALG3, YBL081W, ILS1, RPS8A, YBL071C, TOD6, FUI1, URA7, RIB1, RFT1, SLA1, LDB7, UTP20, HTA2, HTB2, GPI18, RCR1, FLR1, HHT1, IPP1,

Systematic name: YDR207C
Product: DNA-binding transcriptional regulator UME6
